Organism: Homo sapiens
Source: DIANA-TarBase

Experimentally supported targets (517):
KDM6B, CIT, TXN, CSRNP3, SFT2D2, SLC30A1, REV3L, DR1, FAM135A, SDCBP, FANCI, MYLIP, GLO1, SSH2, PRKD1, RASSF3, PPP2R2A, PPP6R1, PRRC1, TSPYL4, PDRG1, CPNE8, BEX4, RPL13, KMT2B,
DNPH1, TSG101, ANP32E, H3C2, NUP58, ZBTB7A, DOCK4, IER3, ANKIB1, EGLN1, NFIC, LIG4, CLSTN1, DUSP18, RSPH1, MIDN, PCYT1A, WEE1, ADD1, WSB1, ZBTB18, SGMS1, PPP1R15B, SAR1B, SEC61A1,
ZNF217, TMEM214, PUM2, SH3BGRL, EXOC1, WDR1, SNX18, TPP1, TAOK3, TP53INP1, PRKAR1A, CLIP4, TBC1D9, CLDND1, NAMPT, TTC9, DNAJC13, CKAP5, PIK3R1, TBC1D2B, GRAMD1A, PECAM1, TBC1D20, FAM199X, MICA,
ZBTB33, ZDHHC20, MAP3K2, SMAD5, FRS2, GARRE1, BNIP2, PKD2, LASP1, CAV1, NAP1L1, KPNA2, KCMF1, PARP16, LIMK1, RHOA, RASA2, OAS2, COQ10B, RGS4, MSMO1, NR2F2, ASF1A, CCDC137, HNRNPA2B1,
RAB5B, RLIM, TUFM, TNPO1, UBR4, IFT38, GBF1, BTG3, LAPTM4A, TUBB4B, WNK1, TRIM8, RRM2, PEBP1, PLK2, NNMT, CGAS, ADAM17, IPO13, CLOCK, CCDC71L, HECTD1, LMTK2, SNX9, CLTC,
SEC23A, BMPR2, HYCC2, ZNF880, USP3, PBX3, SOD2, ACSL4, GGNBP2, AGPS, KLF3, TIMP2, STK17B, RNF24, TARS1, MAPKAPK3, SESN1, LAMTOR1, KIF3C, SF3B3, VAPB, REEP3, MAP3K20, EIF3A, RB1,
RND3, SEPTIN2, BUD23, PLOD1, ZBTB38, MLXIP, TXNIP, CHD4, PDE7A, MYO1E, LRCH1, DESI2, NSD1, EIF2S1, SH3RF1, IPO9, HSP90B1, XRRA1, SMAD3, CBL, NAPB, RNPS1, OGFRL1, MAST4, CD274,
IRF9, CPED1, SPATS2, NOVA2, CCNG2, COL4A2, FAM91A1, PITPNC1, RAB11FIP2, HIPK1, BMAL2, PCNX4, ZC3H12C, PTP4A2, MTCL2, HERC2, CEP350, PABPC4, ERAP1, EEF2, FLAD1, AKAP17A, SLC39A14, SEH1L, QNG1,
JAK1, FBLIM1, PHC3, PRCP, VPS13B, UBE3C, NR2C2, SBNO1, NCOA3, HELZ, RUNX3, MAPK1, PHACTR2, MCL1, FAM222B, FEM1C, ARL9, MAGT1, EFCAB14, G2E3, PPP6R3, KLF6, TNFAIP1, ARCN1, MPRIP,
CTDSPL2, FLNB, MAP3K8, PPP1R12B, AAK1, NOL9, TPM3, CD2AP, PXDN, HYOU1, PHF20, SAMD9L, LSM8, SIRT1, YAP1, ODC1, ATP2C1, NIBAN1, DHCR24, SIPA1L1, TNFAIP3, RIF1, ANKRD11, MIOS, EGLN3,
ARL4A, TSPAN12, HNRNPA0, RSU1, ZNF827, TGFBR2, FDPS, ANKRD12, STK38, VTA1, CEP57L1, PKD1, RASD1, MSI2, SELENOI, CDC123, ANKRD52, ATXN10, HK1, UBE2K, ZNF800, CRTC2, SCAMP2, ENPP5, TNRC6B,
PRDM4, BBX, GOLGA1, TMPO, KIAA0040, C6orf62, CTSC, PHLDA1, ASPH, RUFY2, NME4, SETX, EPAS1, NLK, PTPRM, ARHGAP12, RPS6KA2, ARRDC3, ENSG00000255103, POLR3A, AQR, PTPN4, SASH1, NABP1, MKI67,
UBE2W, RRP15, TRA2B, ZFYVE26, PALM2AKAP2, CNOT4, PDZD11, PCDH10, GSPT1, ZNF107, HAS2, SLC38A2, ATP6V1G1, DPP8, WDR37, RHOC, PLEKHO2, NBL1, CROT, CHTOP, ADNP, UNC119B, ENPP4, MORF4L1, RIOK3,
ULK1, CLIC4, APBB2, ARL5B, STX6, UBE2Z, CRIM1, AGFG1, CRY2, DDX39B, CCDC50, ZNF611, KLHL28, IRS1, PRRX1, RNF19A, LINS1, DSTN, MEF2A, DDX42, SEC14L1, MAPK9, IPO7, RBMS2, KLHL18,
PHC2, RBBP9, DCBLD2, ATXN2L, TAL1, GABBR1, ZC3H6, AKT3, TRIP10, SPOPL, SHOC2, SLC23A2, FYTTD1, GPD2, ZBTB4, SGCB, TGFB1I1, BMX, MAP3K11, ETS1, AFF1, MOB1A, NIN, ATP9A, UBXN7,
NETO2, ATP6V0E1, NF1, CYBRD1, FAM78A, NHLRC3, CD48, DLC1, UBE2D3, KDM2A, GIGYF1, NFIB, C1QBP, SMU1, GJA1, UBE3A, FAM167A, ADAM9, PUM1, USP34, NCEH1, SH3PXD2A, SOCS1, E2F7, ATL3,
NMD3, FRMPD4, PRXL2C, UHMK1, ZNF592, STK11, CXCL8, DDX5, MGAT1, CCND2, ZKSCAN1, CSNK1A1, ARL6IP1, ATG2A, VEGFA, CCND1, HMGA2, PLS1, AMMECR1L, KMT2C, EIF4G3, DUSP2, ZNF81, CAPN2, ZNF337,
MYO10, ABAT, CDK17, RPL5, FAM219B, TMEM127, DNAJC27, MAP3K9, ITGA6, CCDC28A, EIF3I, MOB1B, RNH1, RPRD2, CD81, POU2F1, SGTB, LPXN, OTUD7B, KDM5B, PLXNA1, ZMPSTE24, RAB9A, BEND4, NUCLEOLIN,
DYRK3, CRK, PCMTD1, ADH5, ARL1, SEMA7A, FUBP1, EAF1, HMGA1, PALLD, SLC61A1, RAB1A, TK1, DGLUCY, GLS, ZNFX1, COL4A1, GAN, EMP1, BTN3A1, RAB11A, DCP2, EXOC6, RAN, CTNNB1,
MRPL10, STK4, WDR33, NIPA1, DCAF10, SCAP, LZIC, ATG16L1, STAT3, TRIM22, PPP6C, EIF3E, DST, PFKP, TAGAP, ZNF431, ARID3A, ZNF224, CELF2, FRMD4A, CEP70, PPIL2, SNX17, FAABTP, RCAN1,
SCRN1, E2F1, MACF1, MAST2, CPEB2, PSMF1, MKNK2, ADAR, STARD7, UGCG, LMBR1, AGFG2, HNRNPL, HBP1, EZH1, VASH1, IRF1

microRNA: hsa-miR-106a-5p
